Relations of Homo sapiens BCKDHA in Comparative Toxicogenomics Database, through Pathway Commons
Gene-to-gene relations here were derived automatically, often by joining two papers through a shared chemical. They need not mean that one gene acts on the other.

BCKDHA has its expression controlled by ESR1 [PMID 20884965]; FGF2 [PMID 37664457].
BCKDHA is affected by 2,2',4,4'-Tetrabromodiphenyl ether [PMID 32653021]; 5-fluorouracil [PMID 16584549]; CGP 52608 [PMID 28238834]; FR900359 [PMID 37730182]; acrolein [PMID 32699268]; acrylamide [PMID 32763439]; aflatoxin B1 [PMID 19770486, 32234424]; all-trans-retinoic acid [PMID 33167477]; alpha-pinene [PMID 32699268]; atrazine [PMID 22378314, 36841081]; benzo[a]pyrene [PMID 32234424]; bisphenol A [PMID 25181051, 29275510, 32145629, 33221593]; carbamazepine [PMID 25979313]; cisplatin [PMID 27392435]; coumarin [PMID 35688186]; dioxygen [PMID 26516004]; genistein [PMID 20884965]; ivermectin [PMID 32959892]; ozone [PMID 32699268]; paracetamol [PMID 29067470]; quercetin [PMID 35688186]; temozolomide [PMID 31758290]; tunicamycin [PMID 22378314, 29453283]; valproic acid [PMID 17963808, 25979313]; volatile organic compound [PMID 32699268].
BCKDHA is in a complex with RORA.